Kinetic measurements of one enzymatic reaction
Homo sapiens: S-methyl-5'-thioadenosine phosphorylase (EC 2.4.2.28), MTAP (Q13126). Source: Purification and characterization of 5'-deoxy-5'-methylthioadenosine (MTA) phosphorylase from human liver (PMID 1903946).
  - forward direction; tissue liver; pH 7.4, 37 °C; Km(5'-Chloro-5'-deoxyadenosine) 1.2e-06 ± 1e-07 M

Reaction: Phosphate + 5'-Chloro-5'-deoxyadenosine <-> Adenine + 5'-Chloro-5'-deoxyribose 1-phosphate (SABIO-RK)